Reaction: adenosine 3',5'-bisphosphate (MNXM1103458) + sulfite (MNXM726339) + thioredoxin disulfide (MNXM729076) = 3'-phosphoadenylyl sulfate (MNXM1104555) + Thioredoxin (MNXM741334)
Not balanced or not checked.

The same reaction in each source database:
- BiGG: 2 H+ + Adenosine 3',5'-bisphosphate + Sulfite + Oxidized thioredoxin = 3'-Phosphoadenylyl sulfate + Reduced thioredoxin
- BiGG: 2 H+ + Sulfite + Adenosine 3',5'-bisphosphate + Oxidized thioredoxin = 3'-Phosphoadenylyl sulfate + Reduced thioredoxin

Names: Phosphoadenylyl-sulfate reductase (thioredoxin); Phosphoadenosine-phosphosulfate reductase; phosphoadenylyl-sulfate reductase (thioredoxin)
EC numbers: 1.8.4.8 (phosphoadenylyl-sulfate reductase (thioredoxin))
Source identifiers: BiGG PAPSR, BiGG PAPSR_h
MetaNetX MNXR145903
